MNXR201008: reaction in the MetaNetX namespace

Reaction: adenosine + a 3'-end 2',3'-cyclophospho-uridine-RNA = a 3'-end uridylyl-adenosine-RNA
Not balanced or not checked.

The same reaction in each source database:
- Rhea 67896: a 3'-end uridylyl-adenosine-RNA = a 3'-end 2',3'-cyclophospho-uridine-RNA + adenosine
